CLDN3 (Homo sapiens): relations recorded in Comparative Toxicogenomics Database
This database curates links between chemicals and genes. Its gene-to-gene pairs are inferred by rule, often only because both genes are linked to the same chemical, so the cited papers may not show a direct effect.

CLDN3 catalyses a step that follows the step catalysed by SLC31A1 [PMID 23053666, 25594011].
CLDN3 catalyses a step that precedes the step catalysed by ARF1 [PMID 21034850, 23053666]; ATP7A [PMID 16397091, 17975309, 18779302, 18779306, 19205902, 21034850 and 1 more]; ATP7B [PMID 17975309, 18779302, 21242307, 23053666]; CLU [PMID 21242307, 23053666]; GLRX [PMID 23053666, 24816595]; ITGAV [PMID 23053666, 25594011]; NGB [PMID 19154338, 23053666]; PSEN1 [PMID 21239495, 23053666]; SLC11A2 [PMID 23053666, 26067577]; SLC31A1 [PMID 11391004, 12177073, 12501239, 12872841, 14976198, 15634647 and 22 more]; SLC31A2 [PMID 17944601, 23053666]; STX5 [PMID 21188142, 23053666].
CLDN3 changes the state of A1BG [PMID 23053666, 23896426]; A2M [PMID 23053666, 23896426]; ACTG1 [PMID 15359738, 23053666]; ACY1 [PMID 15359738, 23053666]; ADRB2 [PMID 16567806, 23053666]; AFM [PMID 23053666, 23896426]; AGT [PMID 23053666, 23896426]; AHSG [PMID 23053666, 23896426]; AKR1A1 [PMID 15359738, 23053666]; ALB [PMID 11396981, 12434198, 14534351, 15359738, 17274600, 18393300 and 3 more]; ALDH1A1 [PMID 15359738, 23053666]; ANXA1 [PMID 14534351, 23053666]; ANXA4 [PMID 14534351, 15359738, 23053666]; ANXA5 [PMID 15359738, 23053666]; AOC1 [PMID 12072962, 23053666]; APCS [PMID 23053666, 23896426]; APLP1 [PMID 23053666, 24855651]; APLP2 [PMID 11784781, 17396163, 23053666, 24855651]; APOA1 [PMID 23053666, 23896426]; APOA2 [PMID 23053666, 23896426]; APOA4 [PMID 23053666, 23896426]; APOB [PMID 23053666, 23896426]; APOC2 [PMID 23053666, 23896426]; APOC3 [PMID 23053666, 23896426]; APOD [PMID 23053666, 23896426].
CLDN3 changes the state of APOE [PMID 23053666, 23896426]; APOH [PMID 23053666, 23896426]; APP [PMID 7913895, 11784781, 12192006, 12572668, 15699049, 16325427 and 19 more]; ATOX1 [PMID 16571664, 16873374, 22574136, 23053666, 24056613, 24469739 and 2 more]; ATP7A [PMID 10841766, 16873374, 22577880, 23053666]; ATP7B [PMID 16571664, 16632204, 16939419, 20032459, 20799727, 21084060 and 2 more]; AZGP1 [PMID 23053666, 23896426]; B2M [PMID 16513784, 17254602, 23053666]; BDNF [PMID 23053666, 23135810]; BID [PMID 21750178, 23053666]; C1QC [PMID 23053666, 23896426]; C1S [PMID 23053666, 23896426]; C3 [PMID 23053666, 23896426]; C4B [PMID 23053666, 23896426]; C4BPA [PMID 23053666, 23896426]; C5 [PMID 23053666, 23896426]; C6 [PMID 23053666, 23896426]; C8B [PMID 23053666, 23896426]; C9 [PMID 23053666, 23896426]; CALR [PMID 15359738, 23053666]; CASP3 [PMID 23053666, 23793354, 29115570]; CASP9 [PMID 23053666, 29115570]; CCL5 [PMID 21963154, 23053666]; CCS [PMID 15736924, 21722094, 23053666, 25673218]; CFB [PMID 23053666, 23896426].
CLDN3 changes the state of CFH [PMID 23053666, 23896426]; CFI [PMID 23053666, 23896426]; CFL1 [PMID 15359738, 23053666]; CLEC3B [PMID 23053666, 23896426]; CLIC1 [PMID 15359738, 23053666]; CLU [PMID 23053666, 23896426]; CP [PMID 16842975, 17242517, 23053666, 23896426]; CXCL8 [PMID 22981796, 23053666]; CYB5R3 [PMID 15359738, 23053666]; DDT [PMID 14534351, 23053666]; EEF1A1 [PMID 14534351, 23053666]; EIF4A1 [PMID 15359738, 23053666]; EIF6 [PMID 14534351, 23053666]; ENO1 [PMID 15359738, 23053666]; F2 [PMID 23053666, 23896426]; F8 [PMID 11513607, 23053666]; FGF1 [PMID 16262243, 23053666]; FN1 [PMID 23053666, 23896426]; GAPDH [PMID 14534351, 15359738, 23053666]; GC [PMID 23053666, 23896426]; GLRA1 [PMID 16842826, 23053666]; GLRX [PMID 23053666, 24522867]; GOT1 [PMID 15359738, 23053666]; GPI [PMID 15359738, 23053666]; GSN [PMID 23053666, 23896426].
CLDN3 changes the state of GSR [PMID 15359738, 23053666]; GSS [PMID 15359738, 23053666]; H1-5 [PMID 14534351, 23053666]; HBA1 [PMID 23053666, 23896426]; HBA2 [PMID 23053666, 23896426]; HBB [PMID 23053666, 23896426]; HDGF [PMID 14534351, 15359738, 23053666]; HEPHL1 [PMID 20685892, 23053666]; HNRNPA2B1 [PMID 15359738, 23053666]; HNRNPH1 [PMID 15359738, 23053666]; HNRNPH3 [PMID 15359738, 23053666]; HNRNPK [PMID 15359738, 23053666]; HNRNPL [PMID 15359738, 23053666]; HP [PMID 23053666, 23896426]; HPR [PMID 23053666, 23896426]; HPX [PMID 23053666, 23896426]; HRAS [PMID 10334203, 11275476, 23053666]; HRG [PMID 23053666, 23896426]; HSP90AA1 [PMID 15359738, 23053666]; HSP90B1 [PMID 14534351, 23053666]; HSPA5 [PMID 14534351, 15359738, 23053666]; HSPA8 [PMID 14534351, 15359738, 23053666]; HSPD1 [PMID 14534351, 15359738, 23053666]; HTT [PMID 17396163, 23053666]; IAPP [PMID 23053666, 23793354].
CLDN3 changes the state of IDH3A [PMID 15359738, 23053666]; IGFALS [PMID 23053666, 23896426]; IGH [PMID 23053666, 23896426]; IGHG1 [PMID 23053666, 23896426]; IGHG4 [PMID 23053666, 23896426]; IGHM [PMID 23053666, 23896426]; IGKV3-20 [PMID 23053666, 23896426]; IGL [PMID 23053666, 23896426]; IGLV3-21 [PMID 23053666, 23896426]; IL1B [PMID 2107032, 23053666]; IL6 [PMID 2107032, 23053666, 23285694]; ITIH1 [PMID 23053666, 23896426]; ITIH2 [PMID 23053666, 23896426]; ITIH4 [PMID 23053666, 23896426]; KLRB1 [PMID 21429825, 23053666]; KNG1 [PMID 23053666, 23896426]; KRT1 [PMID 23053666, 23896426]; KRT10 [PMID 23053666, 23896426]; KRT2 [PMID 23053666, 23896426]; KRT8 [PMID 14534351, 23053666]; KRT9 [PMID 23053666, 23896426]; LATS1 [PMID 23053666, 35027733]; LATS2 [PMID 23053666, 35027733]; LDHA [PMID 15359738, 23053666]; LRG1 [PMID 23053666, 23896426].
CLDN3 changes the state of LUM [PMID 23053666, 23896426]; LYAR [PMID 15359738, 23053666]; MT3 [PMID 12072966, 12911326, 15461142, 15755312, 15782327, 17389590 and 2 more]; MTF1 [PMID 22057392, 23053666]; NEIL1 [PMID 20622253, 23053666]; NEIL2 [PMID 20622253, 23053666]; NME1 [PMID 14534351, 15359738, 23053666]; P4HB [PMID 14534351, 15359738, 23053666]; PARK7 [PMID 23053666, 23792957]; PARP1 [PMID 23033007, 23053666, 29115570]; PDIA3 [PMID 14534351, 15359738, 23053666]; PEBP1 [PMID 15359738, 23053666]; PFN1 [PMID 14534351, 23053666]; PGAM1 [PMID 15359738, 23053666]; PGK1 [PMID 15359738, 23053666]; PGLYRP2 [PMID 23053666, 23896426]; PKM [PMID 15359738, 23053666]; PLAT [PMID 11681624, 23053666]; PLG [PMID 23053666, 23896426]; PON1 [PMID 23053666, 23896426]; PPBP [PMID 23053666, 23896426]; PPIA [PMID 15359738, 23053666]; PRDX1 [PMID 14534351, 15359738, 23053666]; PRDX2 [PMID 15359738, 23053666]; PRDX6 [PMID 15359738, 23053666].
CLDN3 changes the state of PRL [PMID 6197504, 23053666, 32004626]; PRLR [PMID 6197504, 23053666]; PRNP [PMID 12482851, 12500977, 12572668, 12878182, 14519758, 14703517 and 20 more]; PSME1 [PMID 15359738, 23053666]; PTGES3 [PMID 15359738, 23053666]; PTK2 [PMID 16672322, 23053666, 25542178, 25562835]; RACK1 [PMID 15359738, 23053666]; RANBP1 [PMID 15359738, 23053666]; RPS2 [PMID 15359738, 23053666]; RPSA [PMID 15359738, 23053666]; S100A13 [PMID 16262243, 16766622, 23053666]; S100A2 [PMID 21924240, 23053666]; S100A4 [PMID 21924240, 23053666]; S100A8 [PMID 14534351, 23053666]; SCO1 [PMID 16735468, 17182746, 23053666]; SERPINA1 [PMID 23053666, 23896426]; SERPINA3 [PMID 23053666, 23896426]; SERPINA4 [PMID 23053666, 23896426]; SERPINA6 [PMID 23053666, 23896426]; SERPINA7 [PMID 23053666, 23896426]; SERPINC1 [PMID 23053666, 23896426]; SERPIND1 [PMID 23053666, 23896426]; SERPINE1 [PMID 11681624, 21280128, 23053666]; SERPINF1 [PMID 23053666, 23896426]; SERPINF2 [PMID 23053666, 23896426].
CLDN3 changes the state of SERPING1 [PMID 23053666, 23896426]; SF3A2 [PMID 15359738, 23053666]; SFPQ [PMID 15359738, 23053666]; SNCA [PMID 22355530, 23053666]; SOD1 [PMID 10889018, 11675877, 12127151, 12237469, 12514262, 15096637 and 5 more]; SRSF1 [PMID 15359738, 23053666]; STIP1 [PMID 15359738, 23053666]; SYT1 [PMID 16262243, 23053666]; TAC3 [PMID 23053666, 23875773]; TF [PMID 14534351, 15359738, 21429825, 21792595, 23053666, 23896426]; TKT [PMID 15359738, 23053666]; TNF [PMID 2107032, 23053666]; TP53 [PMID 10334203, 11275476, 16246896, 23053666]; TTR [PMID 17630783, 23053666, 23896426]; TUBB [PMID 15359738, 23053666]; UGDH [PMID 15359738, 23053666]; VIM [PMID 14534351, 23053666]; VTN [PMID 23053666, 23896426]; YWHAB [PMID 15359738, 23053666].
CLDN3 controls expression of SLC31A1.
CLDN3 controls production of Copper [PMID 23053666].
CLDN3 has its expression controlled by IFNG [PMID 31054246]; PPARA [PMID 19710929]; TGFB1 [PMID 30165855]; TNF [PMID 31054246].
CLDN3 has its state changed by AQP7 [PMID 11972053, 32406909]; AQP9 [PMID 11972053, 19341753, 32406909]; AS3MT [PMID 28537708, 32406909]; CES1 [PMID 17986852, 18499340]; CTSL [PMID 23968587, 32406909]; GSTO1 [PMID 16930657, 32406909]; PNP [PMID 12928150, 19248796, 32406909]; SLCO1B1 [PMID 16479312, 32406909].
CLDN3 is affected by 17beta-estradiol [PMID 30165855]; 17beta-hydroxy-17-methylestra-4,9,11-trien-3-one [PMID 17010196]; 2,3,7,8-tetrachlorodibenzodioxine [PMID 16960034, 21296121]; 3-Nitrobenzanthrone [PMID 34036453]; 4-hydroxyphenyl retinamide [PMID 16671099, 28973697]; 5-aza-2'-deoxycytidine [PMID 16367923, 17986852]; Arsenic [PMID 36861143]; Copper [PMID 20971185]; N(alpha)-methyl-L-tryptophan [PMID 31054353]; N-methyl-4-phenylpyridinium [PMID 24810058]; S-(1,2-dichlorovinyl)-L-cysteine [PMID 35811015]; T-2 toxin [PMID 27153755]; U0126 [PMID 34506768]; aflatoxin B1 [PMID 19770486, 27153755]; aldehyde [PMID 25014914]; arsenite(3-) [PMID 32406909]; benzo[a]pyrene [PMID 19770486, 20106945, 27901495, 31255691, 32234424]; butanal [PMID 26079696]; caffeine [PMID 35688186]; calcitriol [PMID 26485663]; carbamazepine [PMID 25979313]; coumarin [PMID 32578917]; cyclosporin A [PMID 20106945]; deoxynivalenol [PMID 24568843]; diallyl disulfide [PMID 20600798].
CLDN3 is affected by diallyl trisulfide [PMID 24084732]; dibenzo[a,l]pyrene [PMID 31255691]; dicrotophos [PMID 28302478]; dioxygen [PMID 26516004]; fumonisin B1 [PMID 27153755]; hydrogen peroxide [PMID 20044591]; isoflavones [PMID 17374662]; kojic acid [PMID 16595896]; lipopolysaccharide [PMID 35811015]; loxoprofen [PMID 34506768]; menadione [PMID 20044591]; nickel atom [PMID 14575637]; ochratoxin A [PMID 27153755]; ozone [PMID 23033980]; palmitoyl ethanolamide [PMID 31054246]; paracetamol [PMID 18544908, 29067470]; patulin [PMID 19013514]; pentanal [PMID 26079696]; pirinixic acid [PMID 19710929]; propanal [PMID 26079696]; sanguinarine [PMID 19063874]; sodium arsenite [PMID 25879800, 29301061, 34032870, 37682722]; trichostatin A [PMID 14575637, 17986852]; triclosan [PMID 30510588]; tunicamycin [PMID 22378314].
CLDN3 is affected by valproic acid [PMID 29154799]; zoledronic acid [PMID 20977926].
CLDN3 is in a complex with G3BP1; MBD2; SP1; SP3.